Reaction: NADH (MNXM10) + H(+) (MNXM1) + 2,2-bis(4-hydroxyphenyl)-1-propanol (MNXM3436) + O2 (MNXM735438) = 2,3-Bis(4-hydroxyphenyl)-1,2-propanediol (MNXM6665) + NAD(+) (MNXM8) + H2O (WATER)
Mass and charge balanced.
Compounds:
- NADH (MNXM10; chebi:57945), C21H27N7O14P2, charge -2, SMILES NC(=O)C1=CN([C@@H]2O[C@H](COP(=O)([O-])OP(=O)([O-])OC[C@H]3O[C@@H](N4C=NC5=C4N=CN=C5N)[C@H](O)[C@@H]3O)[C@@H](O)[C@H]2O)C=CC1
- H(+) (MNXM1; mnx:PROTON), H, charge 1, SMILES [H+]
- 2,2-bis(4-hydroxyphenyl)-1-propanol (MNXM3436; chebi:33613), C15H16O3, charge 0, SMILES CC(CO)(C1=CC=C(O)C=C1)C1=CC=C(O)C=C1
- O2 (MNXM735438; chebi:15379), O2, charge 0, SMILES O=O
- 2,3-Bis(4-hydroxyphenyl)-1,2-propanediol (MNXM6665; keggC:C13634), C15H16O4, charge 0, SMILES OCC(O)(CC1=CC=C(O)C=C1)C1=CC=C(O)C=C1
- NAD(+) (MNXM8; chebi:57540), C21H26N7O14P2, charge -1, SMILES NC(=O)C1=CC=C[N+]([C@@H]2O[C@H](COP(=O)([O-])OP(=O)([O-])OC[C@H]3O[C@@H](N4C=NC5=C4N=CN=C5N)[C@H](O)[C@@H]3O)[C@@H](O)[C@H]2O)=C1
- H2O (WATER; mnx:WATER), H2O, charge 0, SMILES [H]O[H]

The same reaction in each source database:
- KEGG: 2,2-Bis(4-hydroxyphenyl)-1-propanol + NADH + H+ + Oxygen <=> 2,3-Bis(4-hydroxyphenyl)-1,2-propanediol + NAD+ + H2O
- ModelSEED: NADH + O2 + H+ + 2,2-Bis(4-hydroxyphenyl)-1-propanol = H2O + NAD + 2,3-Bis(4-hydroxyphenyl)-1,2-propanediol

Names: R06888
EC numbers: 1.14.-.-
Source identifiers: KEGG R06888, ModelSEED rxn04697
MetaNetX MNXR110616
